A glycan

## Properties
Mass: 636.6
Composition: (Gal)3 (LAra)1

The glycan described above: (Gal)3 (LAra)1
KEGG glycan G10145

## Cross-references
CCSD
GlyTouCan: G86688XI
JCGGDB: JCGG-STR006117
